Organism: Leuconostoc citreum (strain KM20)

Sub-pathway: L-histidine from 5-phospho-alpha-D-ribose 1-diphosphate
Step 7 of 9: Histidinol-phosphate aminotransferase, gene hisC (LCK_01287), UniProt B1N009, EC 2.6.1.9
  L-histidinol phosphate + 2-oxoglutarate = 3-(imidazol-4-yl)-2-oxopropyl phosphate + L-glutamate [RHEA:23744]
  Cofactors: pyridoxal 5'-phosphate
  Evidence for the pathway: by sequence model

Pathway: L-histidine biosynthesis (amino-acid biosynthesis) in Leuconostoc citreum (strain KM20).
